NAD(+) biosynthesis in Geobacter sp. (strain M21)

Class: Cofactor biosynthesis

Sub-pathway: deamido-NAD(+) from nicotinate D-ribonucleotide
Step 1 of 1: Probable nicotinate-nucleotide adenylyltransferase, gene nadD (GM21_3861), UniProt C6E7L8, EC 2.7.7.18
  nicotinate beta-D-ribonucleotide + ATP + H(+) = deamido-NAD(+) + diphosphate [RHEA:22860]
  Evidence for the pathway: by sequence model

Sub-pathway: quinolinate from iminoaspartate
Step 1 of 1: Quinolinate synthase, gene nadA (GM21_3588), UniProt C6E657, EC 2.5.1.72
  iminosuccinate + dihydroxyacetone phosphate => quinolinate + phosphate + 2 H2O + H(+) [RHEA:25888]
  Cofactors: [4Fe-4S] cluster
  Location: Cytoplasm
  Function: Catalyzes the condensation of iminoaspartate with dihydroxyacetone phosphate to form quinolinate.
  Evidence for the pathway: by sequence model
